Network: Mutation-activated PRKACA to ACTH-cortisol signaling pathway
KEGG network element N00320, Homo sapiens
Type: Variant

Definition:
PRKACA* -> (NR5A1,NR4A1,SP1,PBX1,CREB) => (STAR,CYP11B1) -> Cortisol

Steps:
Step 1: PRKACA* activates (NR5A1,NR4A1,SP1,PBX1,CREB) (NR5A1, NR4A1, SP1, PBX1, CREB3, CREB1, ATF2, ATF6B, CREB3L4, ATF4, CREB3L2, CREB3L3, CREB3L1, CREB5).
Step 2: (NR5A1,NR4A1,SP1,PBX1,CREB) induces expression of (STAR,CYP11B1).
Step 3: (STAR,CYP11B1) leads to Cortisol.

Variants:
- 5566v1 (PRKACA*)  PRKACA mutation

Metabolites:
- Cortisol (C00735)

Genes:
- PRKACA; protein kinase cAMP-activated catalytic subunit alpha (GeneID 5566)
- NR5A1; nuclear receptor subfamily 5 group A member 1 (GeneID 2516)
- NR4A1; nuclear receptor subfamily 4 group A member 1 (GeneID 3164)
- SP1; Sp1 transcription factor (GeneID 6667)
- PBX1; PBX homeobox 1 (GeneID 5087)
- CREB3; cAMP responsive element binding protein 3 (GeneID 10488)
- CREB1; cAMP responsive element binding protein 1 (GeneID 1385)
- ATF2; activating transcription factor 2 (GeneID 1386)
- ATF6B; activating transcription factor 6 beta (GeneID 1388)
- CREB3L4; cAMP responsive element binding protein 3 like 4 (GeneID 148327)
- ATF4; activating transcription factor 4 (GeneID 468)
- CREB3L2; cAMP responsive element binding protein 3 like 2 (GeneID 64764)
- CREB3L3; cAMP responsive element binding protein 3 like 3 (GeneID 84699)
- CREB3L1; cAMP responsive element binding protein 3 like 1 (GeneID 90993)
- CREB5; cAMP responsive element binding protein 5 (GeneID 9586)
- STAR; steroidogenic acute regulatory protein (GeneID 6770)
- CYP11B1; cytochrome P450 family 11 subfamily B member 1 (GeneID 1584)

Network maps:
- Cushing syndrome (nt06360)

Pathways:
- Cushing syndrome (hsa04934)

Diseases:
- Cushing syndrome (H01431)
- Bilateral macronodular adrenal hyperplasia (H02049)

References:
- Sato Y et al. Recurrent somatic mutations underlie corticotropin-independent Cushing's syndrome. Science 344:917-20 (2014) PMID:24855271
- Lacroix A et al. Cushing's syndrome. Lancet 386:913-27 (2015) PMID:26004339
- Lodish M and Stratakis CA. A genetic and molecular update on adrenocortical causes of Cushing syndrome. Nat Rev Endocrinol 12:255-62 (2016) PMID:26965378
- Duan K et al. Clinicopathological correlates of adrenal Cushing's syndrome. J Clin Pathol 68:175-86 (2015) PMID:25425660
